SST: pathway-derived functional interactions
Reactome functional interaction network. Organism: Homo sapiens.

- SST is functionally linked, without direction, to [same complex, shared input] GNAI1, GNAI2, GNAI3, GNAT3, GNB1, GNG2, SSTR1, SSTR2, SSTR3, SSTR4, SSTR5.
- SST is inhibited by (-) [inhibition] GPSM1, GPSM3.